(S)-carnitine + ATP + CoA = (S)-carnitinyl-CoA + ADP + phosphate
Rhea reaction RHEA:30543

Left side:
- (S)-carnitine: CHEBI:11060; formula C7H15NO3, charge 0; SMILES C[N+](C)(C)C[C@@H](O)CC(=O)[O-]
- ATP [ATP(4−)]: CHEBI:30616; formula C10H12N5O13P3, charge -4; SMILES Nc1ncnc2c1ncn2[C@@H]1O[C@H](COP(=O)([O-])OP(=O)([O-])OP(=O)([O-])[O-])[C@@H](O)[C@H]1O
- CoA [coenzyme A(4−)]: CHEBI:57287; formula C21H32N7O16P3S, charge -4; SMILES CC(C)(COP(=O)([O-])OP(=O)([O-])OC[C@H]1O[C@@H](n2cnc3c(N)ncnc32)[C@H](O)[C@@H]1OP(=O)([O-])[O-])[C@@H](O)C(=O)NCCC(=O)NCCS
Right side:
- (S)-carnitinyl-CoA [(S)-carnitinyl-CoA(3−)]: CHEBI:62047; formula C28H46N8O18P3S, charge -3; SMILES CC(C)(COP(=O)([O-])OP(=O)([O-])OC[C@H]1O[C@@H](n2cnc3c(N)ncnc32)[C@H](O)[C@@H]1OP(=O)([O-])[O-])[C@@H](O)C(=O)NCCC(=O)NCCSC(=O)C[C@H](O)C[N+](C)(C)C
- ADP [ADP(3−)]: CHEBI:456216; formula C10H12N5O10P2, charge -3; SMILES Nc1ncnc2c1ncn2[C@@H]1O[C@H](COP(=O)([O-])OP(=O)([O-])[O-])[C@@H](O)[C@H]1O
- phosphate [hydrogenphosphate]: CHEBI:43474; formula HO4P, charge -2; SMILES O=P([O-])([O-])O
Reaction SMILES (left to right): C[N+](C)(C)C[C@@H](O)CC(=O)[O-].NC1=NC=NC2=C1N=CN2[C@@H]1O[C@H](COP(=O)([O-])OP(=O)([O-])OP(=O)([O-])[O-])[C@@H](O)[C@H]1O.CC(C)(COP(=O)([O-])OP(=O)([O-])OC[C@H]1O[C@@H](N2C=NC3=C2N=CN=C3N)[C@H](O)[C@@H]1OP(=O)([O-])[O-])[C@@H](O)C(=O)NCCC(=O)NCCS>>CC(C)(COP(=O)([O-])OP(=O)([O-])OC[C@H]1O[C@@H](N2C=NC3=C2N=CN=C3N)[C@H](O)[C@@H]1OP(=O)([O-])[O-])[C@@H](O)C(=O)NCCC(=O)NCCSC(=O)C[C@H](O)C[N+](C)(C)C.NC1=NC=NC2=C1N=CN2[C@@H]1O[C@H](COP(=O)([O-])OP(=O)([O-])[O-])[C@@H](O)[C@H]1O.O=P([O-])([O-])O
Status: approved, chemically balanced.
Gene Ontology function: GO:0051108 carnitine-CoA ligase activity
Cross-references: MetaCyc DCARNCOALIG-RXN

Literature: PMID:18266698
